acetoacetic acid
Danio rerio, Comparative Toxicogenomics Database, MeSH C016635

Effects on cell and tissue processes:
- [[Cadmium co-treated with [Polyvinyl Chloride results in increased abundance of Microplastics]] affects metabolic process] which results in decreased abundance of acetoacetic acid, in Intestines (PMID 39288879)
- [[Polypropylenes results in increased abundance of Microplastics] which affects metabolic process] which results in decreased abundance of acetoacetic acid, in Intestines (PMID 39288879)
